CRZ1 regulon
Saccharomyces cerevisiae S288C, Gene Ontology annotations (SGD)

Regulator gene: S000004972, DNA-binding transcription factor CRZ1

Activated targets (1):
- PLB1 (S000004610), lysophospholipase: target of positive regulation of transcription by RNA polymerase II, genetic interaction, PMID 25258318
